Category: Autoimmune Lymphoproliferative Syndrome, Type IB
Organism: Homo sapiens
Source: DisGeNet, disease

Members (2):
1. FAS, FASLG